Compound: (2-Methylthio)acetaldehyde
KEGG compound C22279
Also called: (2-Methylsulfanyl)acetaldehyde

Properties
* Formula: C3H6OS
* Exact mass: 90.0139
* Mol weight: 90.1441

Reactions
* S-Methyl-5-thio-D-ribulose 1-phosphate <=> Glycerone phosphate + (2-Methylthio)acetaldehyde (R12613, EC 4.1.2.62)
